Organism: Rattus norvegicus

Components:
Kcnj5 (G protein-activated inward rectifier potassium channel 4, UniProt P48548)
Kcnj3 (G protein-activated inward rectifier potassium channel 1, UniProt P63251)

Ligands: G-protein beta/gamma-subunit complex GO:0031680; K+ (CHEBI:29103)
Evidence: biological system reconstruction evidence based on orthology evidence used in manual assertion (ECO:0005544)
References: PMID 19703462, PMID 9765280, PMID 9478984

Complex: I(KACh) inward rectifier potassium channel complex
Complex Portal accession: CPX-3276
Also called: muscarinic potassium channel complex; GIRK1-GIRK4 G protein-coupled atrial inward rectifier potassium channel complex; Kir3.1-Kir3.4 G protein-coupled atrial inward rectifier potassium channel complex

The GIRK1-GIRK4, or I(KACh) potassium channel is a member of the G protein-coupled inward rectifier potassium channels. Inward rectifier potassium channels are characterized by a greater tendency to allow potassium to flow into the cell rather than out of it. I(KACh) is expressed in cardiac muscle, specifically the sinoatrial node and atria. Regulation of I(KACh) via G protein-coupled receptor signaling underlies the control of heart rate. I(KACh) channel couples to the muscarinic M2 and adenosine A1 receptors. Binding of acetylcholine or adenosine to its respective receptor activates I(KACh), which plays a crucial role in regulating the heartbeat.

Properties: The GIRK1-GIRK4, or I(KACh) channel complex is formed by the coassembly of GIRK1 subunits and GIRK4 subunits in what is most likely a heterotetramer with a 1:1 ratio. However, other heteromultimers are also possible. Probably has a typical GIRK channel complex structure, consisting of domains which span the plasma membrane to form a K+ selective pore region, through which K+ flow. Both the N- and C-termini of GIRK channels are located in the cytoplasm. These domains are believed to directly interact with the beta/gamma complex of the G-protein, leading to the activation of I(KACh).

Gene Ontology: I(KACh) inward rectifier potassium channel complex (GO:1990566); G-protein activated inward rectifier potassium channel activity (GO:0015467); potassium ion transmembrane transport (GO:0071805)